Possible Homo sapiens genes, matched automatically to the figure's text: DDB1, CRBN, MEIS2, MYC, IRF4
Possible Mus musculus genes, matched automatically to the figure's text: Ddb1, Crbn, Meis2, Myc, Irf4

Caption: CELMoD agents redirect the CRBN pathway to degrade target proteins. (A) The CRBN complex ubiquitinates endogenous substrates to maintain protein homeostasis. (B) CELMoD agents, such as iberdomide (depicted) and mezigdomide, bind to and alter the conformation of CRBN, redirecting the protein degradation pathway to the neosubstrates Ikaros and Aiolos and resulting in downstream immunomodulatory effects. Adapted from Collins I, Wang H, Caldwell JJ, Chopra R. Chemical approaches to targeted protein degradation through modulation of the ubiquitin–proteasome pathway. Biochem J 2017;474(7):1127–1147. © 2017 The Author(s). This is an open access article published by Portland Press Limited on behalf of the Biochemical Society and distributed under the Creative Commons Attribution License 4.0 (CC BY).15 Adapted from Richardson PG, Mateos MV, Vangsted AJ et al. The role of E3 ubiquitin ligase in multiple myeloma: potential for cereblon E3 ligase modulators in the treatment of relapsed/refractory disease. Expert Rev Proteomics. 2022;19(4–6):235–246. © 2022, Taylor & Francis Ltd.16
Paper: The Role of CELMoD Agents in Multiple Myeloma. Niels W C J van de Donk, et al. Onco Targets Ther. 2025;18(NA). PMC12399888, F1
Pathway figure: CELMoD agents redirect the CRBN pathway to degrade target proteins
